COL4A3 (collagen, type IV, alpha 3 (Goodpasture antigen))
Signalling relations curated in SPIKE. Organism: Homo sapiens.

Member of: Collagen-IV (family)
Interacts with: MATN2 (IP) [PMID 16713569]; FBLN2 (IP) [PMID 16713569]